RHEA:15465: sphingosine kinase

Enzyme classification: EC 2.7.1.91, sphingosine kinase
Equation: sphinganine + ATP = sphinganine 1-phosphate + ADP + H(+)
Left side:
- sphinganine [sphinganine(1+)]: CHEBI:57817; formula C18H40NO2, charge 1; SMILES CCCCCCCCCCCCCCC[C@@H](O)[C@@H]([NH3+])CO
- ATP [ATP(4−)]: CHEBI:30616; formula C10H12N5O13P3, charge -4; SMILES Nc1ncnc2c1ncn2[C@@H]1O[C@H](COP(=O)([O-])OP(=O)([O-])OP(=O)([O-])[O-])[C@@H](O)[C@H]1O
Right side:
- sphinganine 1-phosphate [sphinganine 1-phosphate(1−)]: CHEBI:57939; formula C18H39NO5P, charge -1; SMILES CCCCCCCCCCCCCCC[C@@H](O)[C@@H]([NH3+])COP(=O)([O-])[O-]
- ADP [ADP(3−)]: CHEBI:456216; formula C10H12N5O10P2, charge -3; SMILES Nc1ncnc2c1ncn2[C@@H]1O[C@H](COP(=O)([O-])OP(=O)([O-])[O-])[C@@H](O)[C@H]1O
- H(+) [hydron]: CHEBI:15378; formula H, charge 1; SMILES [H+]
Reaction SMILES (left to right): CCCCCCCCCCCCCCC[C@@H](O)[C@@H]([NH3+])CO.NC1=NC=NC2=C1N=CN2[C@@H]1O[C@H](COP(=O)([O-])OP(=O)([O-])OP(=O)([O-])[O-])[C@@H](O)[C@H]1O>>CCCCCCCCCCCCCCC[C@@H](O)[C@@H]([NH3+])COP(=O)([O-])[O-].NC1=NC=NC2=C1N=CN2[C@@H]1O[C@H](COP(=O)([O-])OP(=O)([O-])[O-])[C@@H](O)[C@H]1O.[H+]
Status: approved, chemically balanced.
Gene Ontology function: GO:0008481 sphingosine kinase activity
Cross-references: MetaCyc SPHINGANINE-KINASE-RXN; KEGG R02976
Specific form of: a sphingoid base + ATP = a sphingoid 1-phosphate + ADP + H(+) (RHEA:51496)

Enzymes curated in Swiss-Prot (7 proteins, 4 organisms):
- Homo sapiens (Human): SPHK2, Sphingosine kinase 2 (Q9NRA0; by similarity); SPHK1, Sphingosine kinase 1 (Q9NYA1; physiological direction left-to-right; experimental; PMID:10802064, PMID:11923095)
- Mus musculus (Mouse): Sphk1, Sphingosine kinase 1 (Q8CI15; experimental; PMID:9726979); Sphk2, Sphingosine kinase 2 (Q9JIA7; physiological direction left-to-right; experimental; PMID:10751414)
- Saccharomyces cerevisiae (strain ATCC 204508 / S288c) (Baker's yeast): LCB5, Sphingoid long chain base kinase 5 (Q06147; physiological direction left-to-right; experimental; PMID:9677363); LCB4, Sphingoid long chain base kinase 4 (Q12246; physiological direction left-to-right; experimental; PMID:9677363)
- Rattus norvegicus (Rat): Sphk1, Sphingosine kinase 1 (Q91V26; by similarity)

Literature: PMID:10751414, PMID:11923095, PMID:31916624, PMID:10802064, PMID:9726979
